Organism: Acinetobacter baylyi (strain ATCC 33305 / BD413 / ADP1)

Sub-pathway: (S)-tetrahydrodipicolinate from L-aspartate
Step 4 of 4: 4-hydroxy-tetrahydrodipicolinate reductase, gene dapB (ACIAD3619), UniProt Q6F6R2, EC 1.17.1.8
  (S)-2,3,4,5-tetrahydrodipicolinate + NAD(+) + H2O = (2S,4S)-4-hydroxy-2,3,4,5-tetrahydrodipicolinate + NADH + H(+) [RHEA:35323]
  (S)-2,3,4,5-tetrahydrodipicolinate + NADP(+) + H2O = (2S,4S)-4-hydroxy-2,3,4,5-tetrahydrodipicolinate + NADPH + H(+) [RHEA:35331]
  Location: Cytoplasm
  Evidence for the pathway: by sequence model

Sub-pathway: LL-2,6-diaminopimelate from (S)-tetrahydrodipicolinate (succinylase route)
Step 1 of 3: 2,3,4,5-tetrahydropyridine-2,6-dicarboxylate N-succinyltransferase, gene dapD (ACIAD2599), UniProt Q6F9A5, EC 2.3.1.117
  (S)-2,3,4,5-tetrahydrodipicolinate + succinyl-CoA + H2O = (S)-2-succinylamino-6-oxoheptanedioate + CoA [RHEA:17325]
  Location: Cytoplasm
  Evidence for the pathway: by sequence model
Step 3 of 3: Succinyl-diaminopimelate desuccinylase, gene dapE (ACIAD0791), UniProt Q6FE14, EC 3.5.1.18
  N-succinyl-(2S,6S)-2,6-diaminopimelate + H2O = (2S,6S)-2,6-diaminopimelate + succinate [RHEA:22608]
  Cofactors: Zn(2+), Co(2+)
  Evidence for the pathway: by sequence model

Sub-pathway: DL-2,6-diaminopimelate from LL-2,6-diaminopimelate
Step 1 of 1: Diaminopimelate epimerase, gene dapF (ACIAD2659), UniProt Q6F950, EC 5.1.1.7
  (2S,6S)-2,6-diaminopimelate = meso-2,6-diaminopimelate [RHEA:15393]
  Location: Cytoplasm
  Function: Catalyzes the stereoinversion of LL-2,6-diaminopimelate (L,L-DAP) to meso-diaminopimelate (meso-DAP), a precursor of L-lysine and an essential component of the bacterial peptidoglycan.
  Evidence for the pathway: by sequence model

Pathway: L-lysine biosynthesis via DAP pathway (amino-acid biosynthesis) in Acinetobacter baylyi (strain ATCC 33305 / BD413 / ADP1).
